EC 4.2.3.199: (-)-5-epieremophilene synthase (BRENDA)

Fang, X.; Li, C.Y.; Yang, Y.; Cui, M.Y.; Chen, X.Y.; Yang, L. Identification of a novel (-)-5-epieremophilene synthase from Salvia miltiorrhiza via transcriptome mining (2017), Front. Plant Sci., 8, 627 .
Organisms: Salvia miltiorrhiza
Protein: STPS2 (A0A1W6GW06), STPS3 (A0A1W6GW18), STPS1 (A0A1W6GW32)
Natural substrates and products: (2E,6E)-farnesyl-diphosphate -> (-)-5-epieremophilene + diphosphate
Substrates and products: (2E,6E)-farnesyl-diphosphate -> (-)-5-epieremophilene + diphosphate ((-)-5-epieremophilene i.e. (3R,4aS,5S)-4a,5-dimethyl-3-(prop-1-en-2-yl)-1,2,3,4,4a,5,6,7-octahydronaphthalene. Salvia miltiorrhiza produces three different forms of the enzyme, encoded by paralogous genes, that exhibit different spacial expression patterns and respond differently to hormone treatment (STPS1, STP2m and STP3))
Metals and ions: Mg2+ (metal cofactor)
KM: 0.01044 mM for (2E,6E)-farnesyl-diphosphate (30°C, pH 7.0, enzyme form SmSTPS3); 0.0242 mM for (2E,6E)-farnesyl-diphosphate (30°C, pH 7.0, enzyme form SmSTPS2); 0.02535 mM for (2E,6E)-farnesyl-diphosphate (30°C, pH 7.0, enzyme form SmSTPS1)
kcat: 1.53 s-1 for (2E,6E)-farnesyl-diphosphate (30°C, pH 7.0, enzyme form SmSTPS3); 2.07 s-1 for (2E,6E)-farnesyl-diphosphate (30°C, pH 7.0, enzyme form SmSTPS2); 2.09 s-1 for (2E,6E)-farnesyl-diphosphate (30°C, pH 7.0, enzyme form SmSTPS1)
kcat/KM: 82.7 mM-1 s-1 for (2E,6E)-farnesyl-diphosphate (30°C, pH 7.0, enzyme form SmSTPS1); 85.6 mM-1 s-1 for (2E,6E)-farnesyl-diphosphate (30°C, pH 7.0, enzyme form SmSTPS2); 148 mM-1 s-1 for (2E,6E)-farnesyl-diphosphate (30°C, pH 7.0, enzyme form SmSTPS3)
Expression: up-regulated (SmSTPS1 is induced strongly by ethylene and moderately by methyl jasmonate, abscicic acid and gibberellin A3); up-regulated (SmSTPS2 is induced by ethylene or by abscicic acid); up-regulated (SmSTPS3 is up-regulated slightly only by abscicic acid)
Source tissue: inflorescence (mainly expressed in leaf and inflorescence, transcript level is low or undetectable in stem and root); inflorescence (mainly expressed in leaf and inflorescence, transcript level is low or undetectable in stem and root. SmSTPS2 is weakly expressed); inflorescence (mainly expressed in leaf and inflorescence, transcript level is low or undetectable in stem and root. SmSTPS3 is expressed predominantly in inflorescence); leaf (mainly expressed in leaf and inflorescence, transcript level is low or undetectable in stem and root); leaf (mainly expressed in leaf and inflorescence, transcript level is low or undetectable in stem and root. SmSTPS1 is expressed at a higher level than the SmSTPS2 and SmSTPS3, and its transcripts are most abundant in leaf); leaf (mainly expressed in leaf and inflorescence, transcript level is low or undetectable in stem and root. SmSTPS2 is weakly expressed and exhibits a clear expression only in leaf); root (mainly expressed in leaf and inflorescence, transcript level is low or undetectable in stem and root); root (mainly expressed in leaf and inflorescence, transcript level is low or undetectable in stem and root. SmSTPS2 is weakly expressed); stem (mainly expressed in leaf and inflorescence, transcript level is low or undetectable in stem and root); stem (mainly expressed in leaf and inflorescence, transcript level is low or undetectable in stem and root. SmSTPS2 is weakly expressed)
pH optimum: 7 (assay at)
Temperature optimum: 30 °C (assay at)
Cloning: expression in Escherichia coli Rosetta (DE3); transient expression in Nicotiana benthamiana
Names used: STP2; STP3; STPS1